Pathway figure: Extracellular vesicle-associated microRNA-30b-5p activates macrophages through the SIRT1/ NFKB pathway in cell senescence
Paper: Extracellular vesicle-associated microRNA-30b-5p activates macrophages through the SIRT1/ NF-κB pathway in cell senescence. Yu Xiao, et al. Front Immunol. 2022;13:955175. PMC9471260, F7

Caption: A brief model describing a theoretical mechanism whereby SEN cell-derived EVs transport pro-inflammatory signals to macrophages. SEN cells release more EVs that contain miR-30b-5p. With the uptake of SEN EVs by macrophages, miR-30b-5p is released from EVs and reduces the level of SIRT1, thereby mediating the increase of p65 entry into the nucleus, and then increasing the synthesis of cytokines IL-6 and IL-1β.
